CDK7-CCNH-ESR1-HDAC2-MNAT1-MTA1 complex
Homo sapiens, CORUM

The authors identified MNAT1 as a target of corepressor MTA1 and provided new evidence to suggest that the transactivation functions of ER are influenced by the regulatory interactions between CAK and MTA1.

Functions: nucleus; regulation of DNA-templated transcription; protein phosphorylation; response to estradiol; cellular response to hormone stimulus; regulation of intracellular estrogen receptor signaling pathway; regulation of RNA biosynthetic process
Disease: MTA1 is involved in metastasis or cancer formation.
Drugs: Using luciferase reporter gene experiments in MCF-7 cells, it was shown that estradiol (E2) increases the activity of the CDK7-CCNH-ESR1-HDAC2-MNAT1-MTA1 complex (PMID: 12527756). However, MTA1 expression blocks ESR1-mediated transactivation.
Cell line: MCF-7 cells
Purification: coimmunoprecipitation
Reference: PMID 12527756

Subunits (6):
- CCNH (cyclin H): Cyclin-H
- CDK7 (cyclin dependent kinase 7): Cyclin-dependent kinase 7
- ESR1 (estrogen receptor 1): Estrogen receptor
- HDAC2 (histone deacetylase 2): Histone deacetylase 2
- MNAT1 (MNAT1 component of CDK activating kinase): CDK-activating kinase assembly factor MAT1
- MTA1 (metastasis associated 1): Metastasis-associated protein MTA1
